Glycogen biosynthesis in Prochlorococcus marinus (strain MIT 9301)

Class: Glycan biosynthesis

Member: Glycogen synthase, gene glgA (P9301_06351), UniProt A3PBY3, EC 2.4.1.21
  [(1->4)-alpha-D-glucosyl](n) + ADP-alpha-D-glucose = [(1->4)-alpha-D-glucosyl](n+1) + ADP + H(+) [RHEA:18189]
  Evidence for the pathway: by sequence model
Member: 1,4-alpha-glucan branching enzyme GlgB, gene glgB (P9301_06101), UniProt A3PBV8, EC 2.4.1.18
  Transfers a segment of a (1->4)-alpha-D-glucan chain to a primary hydroxy group in a similar glucan chain.
  Evidence for the pathway: by sequence model
